Pathway figure: Gut–lymphatic–kidney axis as a unifying framework for IBD-associated renal injury
Paper: Inflammatory bowel disease and renal disorders: from clinical associations to shared mechanisms and management strategies. Shi Zheng, et al. Front Immunol. 2026 Apr 29;17(NA). PMC13168085, F2

Caption: The gut–lymphatic–kidney axis as a unifying framework for IBD-associated renal injury. This schematic integrates the key pathophysiological mechanisms linking intestinal inflammation to renal injury, including gut barrier dysfunction, microbial metabolite translocation, intestinal lymphatic remodeling, and downstream fibrotic pathways. In IBD, intestinal barrier disruption (“leaky gut”) allows translocation of microbial metabolites (TMAO, IS, PCS) and activated immune cells into the intestinal wall, contributing to subsequent renal injury. The intestinal lymphatic system undergoes pathological remodeling and serves as a conduit for systemic dissemination. Pathogenic mediators, including IsoLG-apoAI, cytokines, and immune cells, are shuttled into circulation, bypassing hepatic first-pass metabolism. In the kidney, gut-derived signals activate multiple pro-fibrotic pathways (TGF-β/Smad, Hippo/YAP, IL-11) and inflammasome-mediated pyroptosis, driving glomerular sclerosis, interstitial fibrosis, and progression to CKD. Genetic susceptibility (e.g., DNASE1L3 deficiency) is further linked to intestinal and renal pathologies. Declining renal function leads to uremic toxin accumulation, which exacerbates intestinal barrier disruption and establishes a vicious self-reinforcing cycle. Abbreviations: CKD, chronic kidney disease; IBD, inflammatory bowel disease; IL-11, interleukin-11; IS, indoxyl sulfate; IsoLG-apoAI, isolevuglandin-modified apolipoprotein AI; PCS, p-cresyl sulfate; TGF-β, transforming growth factor-β; TMAO, trimethylamine Noxide; YAP, Yes-associated protein
